MNXR117932: reaction in the MetaNetX namespace

Reaction: 2 2-aminophenoxazin-3-one + 2 H2O = 4 6-iminocyclohexa-2,4-dienone + O2
Mass and charge balanced.
Compounds:
- 2-aminophenoxazin-3-one (MNXM2601; chebi:17293), C12H8N2O2, charge 0, SMILES NC1=CC2=NC3=CC=CC=C3OC2=CC1=O
- H2O (WATER; mnx:WATER), H2O, charge 0, SMILES [H]O[H]
- 6-iminocyclohexa-2,4-dienone (MNXM2793; chebi:55409), C6H5NO, charge 0, SMILES N=C1C=CC=CC1=O
- O2 (MNXM735438; chebi:15379), O2, charge 0, SMILES O=O

The same reaction in each source database:
- MetaCyc RXN-13160: 4 1,2-benzoquinone monoimine + dioxygen => 2 isophenoxazine + 2 H2O
- ModelSEED rxn43033: O2 + 4 1,2-Benzoquinone monoimine = 2 H2O + 2 Isophenoxazine
